Relations of Homo sapiens IDH2 in Recon X, through Pathway Commons
These relations were computed from reaction records, so a cited paper may support only one of the underlying steps.

IDH2 catalyses a step that follows the step catalysed by AACS [PMID 1735445, 1988962, 2355017, 6361812, 7892212, 12623130]; AANAT [PMID 1735445, 1988962, 2355017, 6361812, 7892212, 8661026]; ABAT [PMID 7721088, 8187868, 9866202, 10407778, 12234803, 15304357 and 1 more]; ABCD1 [PMID 8187868, 12234803, 14598172]; ACAA1 [PMID 1735445, 1988962, 2355017, 6361812, 7892212]; ACAT2 [PMID 1735445, 1988962, 2355017, 6361812, 7892212]; ACO1 [PMID 11969, 2172968, 8087205, 8187868, 9866202, 12234803 and 1 more]; ACO2 [PMID 11969, 1052766, 1946331, 8087205, 8187868, 9630632 and 13 more]; ACOT12 [PMID 1735445, 1988962, 2355017, 6109001, 6361812, 7892212 and 2 more]; ACOT6 [PMID 1735445, 1988962, 2355017, 6361812, 7892212, 9153233 and 9 more]; ACOX1 [PMID 1735445, 1988962, 2355017, 6361812, 7892212]; ACP2 [PMID 1735445, 1988962, 2355017, 3741411, 6361812, 6884990 and 5 more]; ACP3 [PMID 1735445, 1988962, 2355017, 3741411, 6361812, 6884990 and 5 more]; ACP5 [PMID 1735445, 1988962, 2355017, 3741411, 6361812, 6884990 and 5 more]; ACP6 [PMID 1735445, 1988962, 2355017, 3741411, 6361812, 6884990 and 5 more]; ACSL1 [PMID 1735445, 1988962, 2355017, 6361812, 7892212, 9784915 and 2 more]; ACSL3 [PMID 1735445, 1988962, 2355017, 6361812, 7892212, 9784915 and 2 more]; ACSL4 [PMID 1735445, 1988962, 2355017, 6361812, 7892212, 9784915 and 2 more]; ACSL5 [PMID 1735445, 1988962, 2355017, 6361812, 7892212, 9784915 and 1 more]; AGPAT1 [PMID 1735445, 1988962, 2355017, 6361812, 7892212]; AGPAT2 [PMID 1735445, 1988962, 2355017, 6361812, 7892212]; AGPAT4 [PMID 1735445, 1988962, 2355017, 6361812, 7892212]; AGPAT5 [PMID 1735445, 1988962, 2355017, 6361812, 7892212]; ALDH1A3 [PMID 1735445, 1988962, 2355017, 6361812, 6884990, 7892212 and 1 more]; ALDH1B1 [PMID 8187868, 9866202, 10521434, 12234803, 16489927].
IDH2 catalyses a step that follows the step catalysed by ALDH2 [PMID 8187868, 9866202, 10521434, 12234803, 16489927]; ALDH3A1 [PMID 1735445, 1988962, 2355017, 6361812, 6884990, 7892212 and 1 more]; ALDH3A2 [PMID 8187868, 9866202, 10521434, 12234803, 16489927]; ALDH3B1 [PMID 1735445, 1988962, 2355017, 6361812, 6884990, 7892212 and 1 more]; ALDH3B2 [PMID 1735445, 1988962, 2355017, 6361812, 6884990, 7892212 and 1 more]; ALDH4A1 [PMID 454616, 2088925, 8187868, 9866202, 12234803, 15663181 and 1 more]; ALDH7A1 [PMID 8187868, 9866202, 10521434, 12234803, 16489927]; ALDH9A1 [PMID 8187868, 9866202, 10521434, 12234803, 16489927]; ALDOB [PMID 1735445, 1988962, 2355017, 6361812, 7892212]; ALDOC [PMID 1735445, 1988962, 2355017, 6361812, 7892212]; ALPG [PMID 1735445, 1988962, 2355017, 3741411, 6361812, 6884990 and 5 more]; ALPI [PMID 1735445, 1988962, 2355017, 3741411, 6361812, 6884990 and 5 more]; ALPL [PMID 1735445, 1988962, 2355017, 3741411, 6361812, 6884990 and 5 more]; ALPP [PMID 1735445, 1988962, 2355017, 3741411, 6361812, 6884990 and 5 more]; BAAT [PMID 1735445, 1988962, 2355017, 6361812, 7892212, 9153233 and 11 more]; BBOX1 [PMID 1735445, 1988962, 2355017, 6361812, 7892212, 9753662]; BCAT2 [PMID 6933702, 8187868, 9165094, 9866202, 12234803, 16489927]; CFAP410 [PMID 1735445, 1988962, 2355017, 6361812, 7892212]; CHAT [PMID 1735445, 1988962, 2355017, 6361812, 7892212, 10861222]; COASY [PMID 1735445, 1988962, 2355017, 6361812, 7892212]; CPT1A [PMID 44, 1735445, 1988962, 2355017, 3955080, 6361812 and 34 more]; CPT1B [PMID 44, 1735445, 1988962, 2355017, 3955080, 6361812 and 34 more]; CPT1C [PMID 44, 1735445, 1988962, 2355017, 3955080, 6361812 and 34 more]; CPT2 [PMID 44, 1735445, 1988962, 2355017, 3955080, 6361812 and 34 more]; CRAT [PMID 1735445, 1988962, 2355017, 3759988, 6361812, 7654220 and 4 more].
IDH2 catalyses a step that follows the step catalysed by CROT [PMID 2005, 1735445, 1988962, 2355017, 6361812, 7829107 and 5 more]; DGAT1 [PMID 1735445, 1988962, 2355017, 6361812, 7892212, 11481335]; DGAT2 [PMID 1735445, 1988962, 2355017, 6361812, 7892212, 11481335]; EHHADH [PMID 1735445, 1988962, 2355017, 6361812, 7892212]; ELOVL1 [PMID 1735445, 1988962, 2355017, 6361812, 7892212, 10970790]; ELOVL4 [PMID 1735445, 1988962, 2355017, 6361812, 7892212, 11138005 and 1 more]; ENPP1 [PMID 1735445, 1988962, 2355017, 3741411, 6361812, 6884990 and 5 more]; FASN [PMID 1735445, 1988962, 2355017, 2669958, 4424886, 4441366 and 14 more]; GLUD2 [PMID 3368458, 8187868, 9866202, 12234803, 12324473, 16489927]; GNPAT [PMID 1735445, 1988962, 2355017, 6361812, 7892212, 9459311]; GNPNAT1 [PMID 1735445, 1988962, 2355017, 6361812, 7892212]; GOT2 [PMID 754189, 1973834, 3346220, 6930651, 8187868, 9866202 and 3 more]; GPAT4 [PMID 1735445, 1988962, 2355017, 6361812, 7892212]; GPD2 [PMID 1735445, 1924964, 1988962, 2009071, 2355017, 2884217 and 4 more]; HIBCH [PMID 1735445, 1988962, 2355017, 6361812, 7892212, 8824301]; HMGCR [PMID 1735445, 1988962, 2355017, 2991281, 6361812, 6833883 and 3 more]; HMGCS1 [PMID 1358203, 1735445, 1988962, 2355017, 6361812, 7892212]; HMGCS2 [PMID 1358203, 1735445, 1988962, 2355017, 6361812, 7892212]; HSD17B4 [PMID 1735445, 1988962, 2355017, 6361812, 7892212]; IDH1 [PMID 8187868, 9866202, 10521434, 12234803, 16489927]; IDH3A [PMID 9866202, 10601238, 14555658, 16489927]; IDH3B [PMID 9866202, 10601238, 14555658, 16489927]; IDH3G [PMID 9866202, 10601238, 14555658, 16489927]; LEFTY1 [PMID 438652, 1735445, 1988962, 2355017, 6173037, 6361812 and 4 more]; MAN1C1 [PMID 319948, 894284, 3003502, 4436326, 5114531, 8187868 and 3 more].
IDH2 catalyses a step that follows the step catalysed by MARK1 [PMID 1735445, 1988962, 2355017, 6361812, 7892212]; MOGAT1 [PMID 1735445, 1988962, 2355017, 6361812, 7892212]; MOGAT2 [PMID 1735445, 1988962, 2355017, 6361812, 7892212]; NME1 [PMID 319948, 894284, 1296212, 1735445, 1988962, 2355017 and 11 more]; NME1-NME2 [PMID 319948, 894284, 1296212, 1735445, 1988962, 2355017 and 11 more]; NME2 [PMID 319948, 894284, 1296212, 1735445, 1988962, 2355017 and 11 more]; NME3 [PMID 319948, 894284, 1296212, 1735445, 1988962, 2355017 and 11 more]; NME4 [PMID 319948, 894284, 1296212, 1735445, 1988962, 2355017 and 11 more]; NME5 [PMID 319948, 894284, 1296212, 1735445, 1988962, 2355017 and 11 more]; NME6 [PMID 319948, 894284, 1296212, 1735445, 1988962, 2355017 and 11 more]; NME7 [PMID 319948, 894284, 1296212, 1735445, 1988962, 2355017 and 11 more]; NUDT12 [PMID 1735445, 1988962, 2355017, 3741411, 6361812, 6884990 and 5 more]; OAT [PMID 8187868, 9514741, 9866202, 12234803, 16489927]; PFKL [PMID 1735445, 1988962, 2355017, 6361812, 7892212]; PFKM [PMID 1735445, 1988962, 2355017, 6361812, 7892212]; PFKP [PMID 1735445, 1988962, 2355017, 6361812, 7892212]; PIGW [PMID 1735445, 1988962, 2355017, 6361812, 7892212, 14517336]; PKLR [PMID 319948, 894284, 1296212, 1735445, 1988962, 2355017 and 11 more]; PKM [PMID 319948, 894284, 1296212, 1735445, 1988962, 2355017 and 11 more]; PPCDC [PMID 438652, 1735445, 1988962, 2355017, 6173037, 6361812 and 4 more]; PYCR1 [PMID 438652, 1735445, 1988962, 2355017, 6173037, 6361812 and 4 more]; PYCR2 [PMID 438652, 1735445, 1988962, 2355017, 6173037, 6361812 and 4 more]; PYCR3 [PMID 438652, 1735445, 1988962, 2355017, 6173037, 6361812 and 4 more]; QDPR [PMID 8187868, 12234803, 15263083, 16511074]; SAT1 [PMID 1735445, 1988962, 2355017, 6361812, 7892212, 12803540].
IDH2 catalyses a step that follows the step catalysed by SAT2 [PMID 1735445, 1988962, 2355017, 6361812, 7892212, 12803540]; SLC22A5 [PMID 1735445, 1988962, 2355017, 6361812, 7892212, 9933568 and 2 more]; SLC25A11 [PMID 8187868, 9866202, 12234803, 14598172, 16489927]; SLC25A16 [PMID 1735445, 1988962, 2355017, 6361812, 7892212, 14598172]; SLC25A20 [PMID 1735445, 1988962, 2355017, 6361812, 7892212, 14598172]; SLC25A21 [PMID 8187868, 9866202, 11083877, 12234803, 16489927]; SLC27A2 [PMID 1735445, 1988962, 2355017, 6361812, 7892212, 9784915 and 1 more]; SLC27A5 [PMID 1735445, 1988962, 2355017, 6361812, 6639941, 7892212]; SLC33A1 [PMID 1735445, 1988962, 2355017, 6361812, 7892212]; SOAT1 [PMID 1735445, 1988962, 2355017, 6361812, 7892212, 8407899 and 1 more]; SOAT2 [PMID 1735445, 1988962, 2355017, 6361812, 7892212]; SPTLC1 [PMID 1735445, 1988962, 2355017, 6361812, 7892212]; SPTLC2 [PMID 1735445, 1988962, 2355017, 6361812, 7892212]; TAT [PMID 1973834, 8187868, 9866202, 12234803, 16489927]; XDH [PMID 8187868, 9866202, 10521434, 12234803, 16489927, 18484410].
IDH2 catalyses a step that precedes the step catalysed by AACS [PMID 1735445, 1988962, 2355017, 6361812, 7892212, 10843999 and 1 more]; ABAT [PMID 11969, 7721088, 7851425, 8187868, 9866202, 10407778 and 10 more]; ABCD1 [PMID 8187868, 9866202, 12234803, 14598172, 16489927]; ACAA1 [PMID 1679347, 1735445, 1988962, 2355017, 3821403, 6361812 and 32 more]; ACAA2 [PMID 1735445, 1988962, 2355017, 6361812, 7892212, 8584017]; ACAT1 [PMID 1735445, 1988962, 2355017, 6361812, 7892212, 8584017]; ACAT2 [PMID 1735445, 1988962, 2355017, 6361812, 7892212, 8584017]; ACLY [PMID 1735445, 1988962, 2295639, 2355017, 6361812, 7892212]; ACO1 [PMID 8087205, 8187868, 9866202, 12234803, 16489927]; ACO2 [PMID 8087205, 8187868, 9866202, 10419470, 12234803, 16489927 and 2 more]; ACOT12 [PMID 238571, 1735445, 1988962, 2355017, 2901103, 6361812 and 3 more]; ACOT4 [PMID 1735445, 1988962, 2355017, 6361812, 7892212, 9153233 and 9 more]; ACOT6 [PMID 1735445, 1988962, 2355017, 6361812, 7892212, 9153233 and 9 more]; ACOT8 [PMID 1121274, 1735445, 1988962, 2355017, 3746130, 6361812 and 13 more]; ACOX1 [PMID 1735445, 1988962, 2355017, 3821403, 6361812, 7876265 and 13 more]; ACOX3 [PMID 1679347, 1735445, 1988962, 2355017, 6361812, 7487879 and 5 more]; ACP2 [PMID 1735445, 1988962, 2355017, 3741411, 6361812, 6884990 and 5 more]; ACP3 [PMID 1735445, 1988962, 2355017, 3741411, 6361812, 6884990 and 5 more]; ACP5 [PMID 1735445, 1988962, 2355017, 3741411, 6361812, 6884990 and 5 more]; ACP6 [PMID 1735445, 1988962, 2355017, 3741411, 6361812, 6884990 and 5 more]; ACSBG2 [PMID 1735445, 1988962, 2355017, 6361812, 7892212, 16868315 and 1 more]; ACSL1 [PMID 1531127, 1735445, 1988962, 2355017, 6361812, 7892212 and 7 more]; ACSL3 [PMID 1531127, 1735445, 1988962, 2355017, 6361812, 7892212 and 7 more]; ACSL4 [PMID 1735445, 1988962, 2355017, 6361812, 7892212, 9784915 and 6 more]; ACSL5 [PMID 1531127, 1735445, 1988962, 2355017, 6361812, 7892212 and 7 more].
IDH2 catalyses a step that precedes the step catalysed by ACSS2 [PMID 1735445, 1988962, 2355017, 6361812, 7892212, 10843999 and 1 more]; AGPAT4 [PMID 1735445, 1988962, 2355017, 6361812, 7892212, 8132483 and 1 more]; AKR1A1 [PMID 319948, 894284, 3003502, 4436326, 5114531, 12009299 and 1 more]; AKR1B1 [PMID 319948, 894284, 3003502, 4436326, 5114531, 12009299 and 1 more]; ALDH1A3 [PMID 1735445, 1988962, 2355017, 6361812, 6884990, 7892212 and 1 more]; ALDH1B1 [PMID 8187868, 9866202, 10521434, 12234803, 16489927]; ALDH2 [PMID 8187868, 9866202, 10521434, 12234803, 16489927]; ALDH3A1 [PMID 1735445, 1988962, 2355017, 6361812, 6884990, 7892212 and 1 more]; ALDH3A2 [PMID 8187868, 9866202, 10521434, 12234803, 16489927]; ALDH3B1 [PMID 1735445, 1988962, 2355017, 6361812, 6884990, 7892212 and 1 more]; ALDH3B2 [PMID 1735445, 1988962, 2355017, 6361812, 6884990, 7892212 and 1 more]; ALDH4A1 [PMID 454616, 2088925, 8187868, 9866202, 12234803, 15663181 and 1 more]; ALDH7A1 [PMID 8187868, 9866202, 10521434, 12234803, 16489927]; ALDH9A1 [PMID 8187868, 9866202, 10521434, 12234803, 16489927]; ALDOB [PMID 1735445, 1988962, 2355017, 6361812, 7892212]; ALDOC [PMID 1735445, 1988962, 2355017, 6361812, 7892212]; ALPG [PMID 1735445, 1988962, 2355017, 3741411, 6361812, 6884990 and 5 more]; ALPI [PMID 1735445, 1988962, 2355017, 3741411, 6361812, 6884990 and 5 more]; ALPL [PMID 1735445, 1988962, 2355017, 3741411, 6361812, 6884990 and 5 more]; ALPP [PMID 1735445, 1988962, 2355017, 3741411, 6361812, 6884990 and 5 more]; BAAT [PMID 1735445, 1988962, 2355017, 6361812, 7892212, 9153233 and 11 more]; BBOX1 [PMID 11969, 319948, 894284, 3003502, 4436326, 5114531 and 1 more]; BCAT1 [PMID 11969, 319948, 894284, 3003502, 4436326, 5114531 and 2 more]; BCAT2 [PMID 11969, 6933702, 8187868, 9165094, 9866202, 11170829 and 10 more]; CFAP410 [PMID 1735445, 1988962, 2355017, 6361812, 7892212].
IDH2 catalyses a step that precedes the step catalysed by CHAT [PMID 1735445, 1988962, 2355017, 6361812, 7892212, 10861222]; CPT1A [PMID 44, 1735445, 1988962, 2355017, 3955080, 6361812 and 34 more]; CPT1B [PMID 44, 1735445, 1988962, 2355017, 3955080, 6361812 and 34 more]; CPT1C [PMID 44, 1735445, 1988962, 2355017, 3955080, 6361812 and 34 more]; CPT2 [PMID 44, 1735445, 1988962, 2355017, 3955080, 6361812 and 34 more]; CRAT [PMID 1735445, 1988962, 2355017, 3759988, 6361812, 7654220 and 4 more]; CROT [PMID 2005, 1735445, 1988962, 2355017, 6361812, 7829107 and 5 more]; CTPS1 [PMID 319948, 894284, 3003502, 4436326, 5114531]; DCTD [PMID 319948, 894284, 3003502, 4436326, 5114531, 7642519 and 1 more]; DLD [PMID 1542694, 8187868, 9866202, 11278619, 12207025, 12234803 and 9 more]; DLST [PMID 1542694, 8187868, 9866202, 11278619, 12207025, 12234803 and 9 more]; EGFR [PMID 1735445, 1988962, 2355017, 6361812, 7892212, 8132483 and 1 more]; EHHADH [PMID 1679347, 1735445, 1988962, 2355017, 6361812, 7487879 and 5 more]; ELOVL1 [PMID 1735445, 1988962, 2355017, 6361812, 7892212, 10970790]; ELOVL2 [PMID 1735445, 1988962, 2355017, 6361812, 7892212, 8132483 and 1 more]; ELOVL5 [PMID 1735445, 1988962, 2355017, 6361812, 7892212, 8132483 and 1 more]; ELOVL6 [PMID 1735445, 1988962, 2355017, 6361812, 7892212, 8132483 and 1 more]; ENPP1 [PMID 1735445, 1988962, 2355017, 3741411, 6361812, 6884990 and 5 more]; ESCO1 [PMID 1735445, 1988962, 2355017, 6361812, 7892212, 8132483 and 1 more]; ESCO2 [PMID 1735445, 1988962, 2355017, 6361812, 7892212, 8132483 and 1 more]; FASN [PMID 319948, 894284, 1735445, 1988962, 2355017, 3003502 and 18 more]; GLUD2 [PMID 429360, 3368458, 8187868, 9866202, 11278619, 11903050 and 9 more]; GLUL [PMID 319948, 894284, 3003502, 4436326, 5114531]; GLYCTK [PMID 1735445, 1988962, 2355017, 4561013, 6361812, 7892212 and 1 more]; GOT1 [PMID 11969, 319948, 894284, 2225456, 3003502, 3346220 and 7 more].
IDH2 catalyses a step that precedes the step catalysed by GOT2 [PMID 11969, 754189, 1973834, 3346220, 6930651, 8187868 and 16 more]; GPD2 [PMID 1735445, 1924964, 1988962, 2009071, 2355017, 2884217 and 4 more]; GPT [PMID 11969, 319948, 894284, 1931970, 3003502, 4436326 and 4 more]; GPT2 [PMID 11969, 319948, 894284, 3003502, 4436326, 5114531 and 10 more]; HADHB [PMID 1735445, 1988962, 2355017, 6361812, 7892212, 8584017]; HIBCH [PMID 319948, 894284, 3003502, 3888072, 4436326, 5114531]; HSD17B4 [PMID 1679347, 1735445, 1988962, 2355017, 3821403, 6361812 and 20 more]; HYAL3 [PMID 1735445, 1988962, 2355017, 6361812, 7892212, 8132483 and 1 more]; IDH1 [PMID 8187868, 9866202, 12234803, 16489927]; KYAT1 [PMID 11969, 319948, 894284, 3003502, 4436326, 5114531 and 6 more]; LEFTY1 [PMID 438652, 1735445, 1988962, 2355017, 6173037, 6361812 and 4 more]; LGSN [PMID 319948, 894284, 3003502, 4436326, 5114531]; LPGAT1 [PMID 1735445, 1988962, 2355017, 6361812, 7892212, 8132483 and 1 more]; MARK1 [PMID 1735445, 1988962, 2355017, 6361812, 7892212]; MBOAT2 [PMID 1735445, 1988962, 2355017, 6361812, 7892212, 8132483 and 1 more]; MBOAT7 [PMID 1735445, 1988962, 2355017, 6361812, 7892212, 8132483 and 1 more]; MYO5B [PMID 1735445, 1988962, 2355017, 6361812, 7892212, 8584017]; NME1 [PMID 1735445, 1988962, 2355017, 6361812, 7892212]; NME1-NME2 [PMID 1735445, 1988962, 2355017, 6361812, 7892212]; NME2 [PMID 1735445, 1988962, 2355017, 6361812, 7892212]; NME3 [PMID 1735445, 1988962, 2355017, 6361812, 7892212]; NME4 [PMID 1735445, 1988962, 2355017, 6361812, 7892212]; NME5 [PMID 1735445, 1988962, 2355017, 6361812, 7892212]; NME6 [PMID 1735445, 1988962, 2355017, 6361812, 7892212]; NME7 [PMID 1735445, 1988962, 2355017, 6361812, 7892212].
IDH2 catalyses a step that precedes the step catalysed by NUDT12 [PMID 1735445, 1988962, 2355017, 3741411, 6361812, 6884990 and 5 more]; OAT [PMID 8187868, 9514741, 9866202, 12234803, 16489927]; OGDH [PMID 1542694, 8187868, 9866202, 11278619, 12207025, 12234803 and 9 more]; OXSM [PMID 1735445, 1988962, 2355017, 6361812, 7892212, 8132483 and 1 more]; PDHX [PMID 1542694, 8187868, 9866202, 12234803, 16489927]; PFKL [PMID 1735445, 1988962, 2355017, 6361812, 7892212]; PFKM [PMID 1735445, 1988962, 2355017, 6361812, 7892212]; PFKP [PMID 1735445, 1988962, 2355017, 6361812, 7892212]; PHYH [PMID 11969, 8954107, 9326940, 9565335, 9866202, 10767344 and 2 more]; PKLR [PMID 1735445, 1988962, 2355017, 6361812, 7892212]; PKM [PMID 1735445, 1988962, 2355017, 6361812, 7892212]; PLOD1 [PMID 319948, 894284, 3003502, 4436326, 5114531]; PLOD3 [PMID 319948, 894284, 3003502, 4436326, 5114531]; PNPLA3 [PMID 1735445, 1988962, 2355017, 6361812, 7892212, 8132483 and 1 more]; PNPO [PMID 319948, 894284, 3003502, 4436326, 5114531, 6380540]; PPCDC [PMID 438652, 1735445, 1988962, 2355017, 6173037, 6361812 and 4 more]; PYCR1 [PMID 438652, 1735445, 1988962, 2355017, 6173037, 6361812 and 4 more]; PYCR2 [PMID 438652, 1735445, 1988962, 2355017, 6173037, 6361812 and 4 more]; PYCR3 [PMID 438652, 1735445, 1988962, 2355017, 6173037, 6361812 and 4 more]; QDPR [PMID 8187868, 12234803, 15263083, 16511074]; RHBG [PMID 319948, 894284, 1417776, 3003502, 4436326, 5114531 and 6 more]; SCP2 [PMID 1703300, 1735445, 1988962, 2355017, 6361812, 7892212 and 1 more]; SLC12A1 [PMID 319948, 894284, 3003502, 4436326, 5114531, 7629105 and 4 more]; SLC12A4 [PMID 319948, 894284, 3003502, 4436326, 5114531, 8663127 and 5 more]; SLC12A6 [PMID 319948, 894284, 3003502, 4436326, 5114531, 8663127 and 5 more].
IDH2 catalyses a step that precedes the step catalysed by SLC12A7 [PMID 319948, 894284, 3003502, 4436326, 5114531, 8663127 and 5 more]; SLC13A3 [PMID 319948, 894284, 3003502, 4436326, 5114531, 10099705 and 1 more]; SLC22A4 [PMID 1735445, 1988962, 2355017, 6361812, 7892212, 12883891]; SLC22A5 [PMID 1735445, 1988962, 2355017, 6361812, 7892212, 9933568 and 2 more]; SLC24A2 [PMID 319948, 894284, 3003502, 4436326, 5114531, 9478004 and 5 more]; SLC25A11 [PMID 319948, 894284, 3003502, 4436326, 4687397, 5114531 and 15 more]; SLC25A16 [PMID 1735445, 1988962, 2355017, 6361812, 7892212, 14598172]; SLC25A21 [PMID 319948, 894284, 3003502, 4436326, 5114531, 8187868 and 10 more]; SLC27A2 [PMID 1735445, 1988962, 2355017, 6361812, 7892212, 9784915 and 11 more]; SLC27A3 [PMID 1735445, 1988962, 2355017, 6361812, 7892212, 16357361 and 3 more]; SLC27A4 [PMID 9, 2009, 1735445, 1988962, 2355017, 6361812 and 8 more]; SLC27A5 [PMID 1735445, 1988962, 2355017, 6361812, 6639941, 7892212 and 4 more]; SLC27A6 [PMID 1735445, 1988962, 2355017, 6361812, 7892212, 16357361 and 3 more]; SLC33A1 [PMID 1735445, 1988962, 2355017, 6361812, 7892212, 8132483 and 1 more]; SLC7A9 [PMID 319948, 894284, 3003502, 4436326, 5114531, 12739169]; SLC9A1 [PMID 319948, 894284, 2536298, 2581505, 3003502, 4436326 and 6 more]; SLC9A2 [PMID 319948, 894284, 2536298, 2581505, 3003502, 4436326 and 6 more]; SLC9A3 [PMID 319948, 894284, 2536298, 2581505, 3003502, 4436326 and 6 more]; TAFAZZIN [PMID 1735445, 1988962, 2355017, 6361812, 7892212, 8132483 and 1 more]; TAT [PMID 11969, 1973834, 6128088, 7999802, 8187868, 9866202 and 2 more]; TMLHE [PMID 11969, 319948, 627563, 894284, 3003502, 4436326 and 10 more]; TUBA8 [PMID 1735445, 1988962, 2355017, 3821403, 6361812, 7876265 and 14 more]; XDH [PMID 8187868, 9866202, 10521434, 12234803, 16489927, 18484410].
IDH2 controls consumption of (R)-carnitine [PMID 1735445, 1988962, 2355017, 6361812, 7892212]; 2-oxoglutaramate [PMID 319948, 894284, 3003502, 4436326, 5114531]; 2-oxoglutarate(2-) [PMID 8187868, 9866202, 12234803, 16489927]; arachidonoyl-CoA(4-) [PMID 1735445, 1988962, 2355017, 6361812, 7892212]; coenzyme A(4-) [PMID 1735445, 1988962, 2355017, 6361812, 7892212]; isocitrate(3-) [PMID 8187868, 12234803]; oxalatosuccinate(3-) [PMID 9866202, 16489927]; palmitoleoyl-CoA(4-) [PMID 1735445, 1988962, 2355017, 6361812, 7892212].
IDH2 controls production of (R)-carnitine [PMID 1735445, 1988962, 2355017, 6361812, 7892212]; 2-oxoglutarate(2-) [PMID 11969, 319948, 894284, 3003502, 4436326, 5114531 and 10 more]; ammonium [PMID 319948, 894284, 3003502, 4436326, 5114531]; coenzyme A(4-) [PMID 1735445, 1988962, 2355017, 6361812, 7892212]; isocitrate(3-) [PMID 8187868, 12234803]; oxalatosuccinate(3-) [PMID 9866202, 16489927]; palmitoleoyl-CoA(4-) [PMID 1735445, 1988962, 2355017, 6361812, 7892212].